# zinc finger FYVE domain-containing protein 26
KEGG ortholog K19027
Symbol: ZFYVE26

Pathways
- Lysosome (map04142)

Diseases
- Hereditary spastic paraplegia (H00266)

Functional classification
- KEGG Orthology (KO) > Brite Hierarchies > Protein families: genetic information processing > DNA repair and recombination proteins
- DNA repair and recombination proteins > Eukaryotic type > DSBR (double strand breaks repair) > HR (homologous recombination) > Other HR factors

Genes in model organisms
- Homo sapiens (human): ZFYVE26
- Mus musculus (house mouse): Zfyve26
- Drosophila melanogaster (fruit fly): Sptz
- Arabidopsis thaliana (thale cress): AT2G25730
- Rattus norvegicus (rat): Zfyve26
- Danio rerio (zebrafish): zfyve26
- Oryza sativa japonica (Japanese rice): 4326379

References
- Slabicki M et al. A genome-scale DNA repair RNAi screen identifies SPG48 as a novel gene associated with hereditary spastic paraplegia. PLoS Biol 8:e1000408 (2010) doi:10.1371/journal.pbio.1000408
- Sagona AP et al. PtdIns(3)P controls cytokinesis through KIF13A-mediated recruitment of FYVE-CENT to the midbody. Nat Cell Biol 12:362-71 (2010) doi:10.1038/ncb2036
